# The Pore-forming RTX Toxin (RTX-toxin) Family (TC 1.C.11)

Transporter Classification Database family. Class 1: Channels/Pores; subclass 1.C: Pore-Forming Toxins (Proteins and Peptides). Superfamily: RTX-toxin Superfamily.

The RTX-toxin family is a large family of multidomain Gram-negative bacterial pore-forming exotoxins. They are secreted from the bacteria, and after processing, they insert into the membranes of animal cells. They exert both cell type- and species-specific effects (e.g., the leukotoxin of M. haemolytica interacts only with alveolar macrophages, neutrophils, and lymphocytes of ruminants and is believed to promote bacterial proliferation by killing or incapacitating these cells) (Davies et al., 2001). These toxins recognize protein receptors such as the β2-integrins, form pores at high concentrations, and cause cell rupture. Three transmembrane domains are believed to be involved in pore formation which in the E. coli HlyA protein are at residues 299-319, 361-381 and 383-403. However, at low, sublytic concentrations, leukotoxin causes activation of neutrophils, production of inflammatory cytokines, degranulation, generation of oxygen-derived free radicals, and morphologic changes consistent with apoptosis (Davies et al., 2002). Pore-forming mechanisms of various pore-forming toxins (PFTs) based on cryoEM structures have been reviewed (Mondal et al. 2022).

The C-terminal domain of the adenylate cyclase toxin (ACT or CyaA) of Bordetella pertussis forms a small cation-selective channel, disrupting the permeability barrier. This channel probably delivers the N-terminal adenylate cyclase to the host cell cytoplasm. Mutations in residues in an amphipathic α-helix (Glu509 and Glu516) in the pore-forming domain block adenylate cyclase translocation and modulate cation selectivity of the membrane channel (Osickova et al., 1999). ACT does not require a protein receptor and inserts into liposomes. Phosphatidylethanolamine and cholesterol stimulate ACT insertion. ACT also promotes lipid flip-flop suggesting that ACT forms trans-bilayer nonlamellar lipid structures when it inserts into the membrane (Martin et al., 2004). CyaA may form two different types of pore-like structures, dependent on the orientation of the membrane potential and the pH (Knapp et al., 2008).

Members of the RTX superfamily (RTX (1.C.11); CCT (1.C.57), and S-PFT (1.C.75)) contain repeat sequences that are also found in autotransporters (e.g., 1.B.12.10.1 and 1.B.40.1.2) as well as TolA (2.C.1.2.1). These domains probably mediate protein-protein interactions. Enterohemorrhagic Escherichia coli hemolysin employs outer membrane vesicles to target mitochondria and cause endothelial and epithelial apoptosis (Bielaszewska et al. 2013).

The generalized transport reaction proposed for members of the RTX-toxin family is:

Small molecules (in) small molecules (out)